cutin biosynthesis

Organism: Arabidopsis thaliana
Source: AraCyc 15.0

Identifier: PWY-321
Synonyms: cutin monomer biosynthesis
Pathway class: Epidermal Structures; Fatty Acid and Lipid Biosynthesis
Evidence: experimental
References: PMID 18440267, 11493698, 17868380, 16404574

Summary:
Above-ground epidermal surfaces of vascular plants are covered by a lipophilic layer known as the cuticle. The cuticle functions as a barrier to control the movement of gas, water and solute, as well as plant pathogens. Plant cuticles are composed of cutin and cuticular wax. Cutin is a polymer comprised of cutin monomers that are attached to each other by an ester linkage. Cutin monomers include C16 and C18 fatty acids and their derivatives, and glycerol. Among the fatty acid derivatives, ω-hydroxy-, polyhydroxy-, and epoxy-fatty acids are typical cutin monomers. α,ω-dicarboxylic acids are signatures of suberin (see suberin monomers biosynthesis), and are generally found in trace level in cutin. However, they count for more than 50% of cutin monomers in Arabidopsis.

Among the enzymes characterized for the pathway, the Arabidopsis CYP86A8 and CYP94C1 both catalyze ω:-hydroxylation of fatty acids. However they displayed distinct substrate specificities. While, CYP86A8 was capable hydroxylate palmitate and stearate, but not expoxy fatty acids[PMID 11493698], CYP94C1 more effectively metabolized the latter[PMID 17868380]. A CYP P450 activity detected in soybean also had preference towards fatty acid epoxides.

Steps:
1. oleoyl-CoA + H2O => H+ + oleate + coenzyme A (EC 3.1.2.2; RXN-9666)
   enzyme: oleoyl-CoA thioesterase, encoded by AT1G01710.1; evidence: experimental, PMID 14660652
   enzyme: acyl-CoA thioesterase, encoded by AT1G01710.1; evidence: experimental, PMID 14660652
2. oleate + oxygen + NADPH + H+ => 18-hydroxyoleate + NADP+ + H2O (EC 1.14.13.205; RXN-16400)
   enzyme: oleate ω-hydroxylase, encoded by CYP704B1 (AT1G69500.1); evidence: experimental, PMID 19700560
3. 18-hydroxyoleate + NADP+ => 18-oxo-oleate + NADPH + H+ (EC 1.1.1; RXN-16416)
   no enzyme is linked to this step in the database
4. 18-oxo-oleate + NADP+ + H2O => α,ω-9Z-octadecenedioate + NADPH + 2 H+ (EC 1.2.1; RXN-16417)
   no enzyme is linked to this step in the database
5. a hydroperoxy-fatty-acyl-[lipid] + oleate => 9,10-epoxystearate + a hydroxy-fatty-acyl-[lipid] (EC 1.11.2.3; RXN-9804)
   no enzyme is linked to this step in the database
   follows step 1
6. H+ + 9,10-epoxystearate + oxygen + NADPH => 9,10-epoxy-18-hydroxystearate + H2O + NADP+ (EC 1.14.13; RXN-9805)
   enzyme: fatty acid ω-hydroxylase, encoded by CYP94C1 (AT2G27690.1); evidence: experimental, PMID 17868380
7. a hydroperoxy-fatty-acyl-[lipid] + 18-hydroxyoleate => 9,10-epoxy-18-hydroxystearate + a hydroxy-fatty-acyl-[lipid] (EC 1.11.2.3; RXN-1064)
   no enzyme is linked to this step in the database
   follows step 2
8. 9,10-epoxy-18-hydroxystearate + H2O => 9,10,18-trihydroxystearate (EC 3.3.2; RXN-1065)
   no enzyme is linked to this step in the database
   follows step 6
9. 9,10-epoxystearate + H2O => (9R,10S)-dihydroxystearate (EC 3.3.2; RXN-9806)
   no enzyme is linked to this step in the database
   follows step 5
10. H+ + (9R,10S)-dihydroxystearate + oxygen + NADPH => 9,10,18-trihydroxystearate + H2O + NADP+ (EC 1.14.13; RXN-9807)
   no enzyme is linked to this step in the database
11. palmitoyl-CoA + H2O => H+ + palmitate + coenzyme A (EC 3.1.2.2; PALMITOYL-COA-HYDROLASE-RXN)
   enzyme: AT2G30720.1, encoded by AT2G30720.1; evidence: computational
   enzyme: palmitoyl-CoA hydrolase, encoded by AT4G10030.1, AT3G52570.1; evidence: computational
   enzyme: acyl-CoA thioesterase, encoded by AT1G01710.1; evidence: experimental, PMID 14660652
   enzyme: palmitoyl-CoA thioesterase, encoded by AT1G01710.1; evidence: experimental, PMID 14660652
   enzyme: AT4G00520.2, encoded by AT4G00520.2; evidence: computational
   enzyme: AT5G48370.1, encoded by AT5G48370.1; evidence: computational
12. palmitate + oxygen + NADPH + H+ => 16-hydroxypalmitate + NADP+ + H2O (EC 1.14.13.205; RXN-16398)
   enzyme: palmitate ω-hydroxylase, encoded by CYP704B1 (AT1G69500.1); evidence: experimental, PMID 19700560
13. 16-hydroxypalmitate + NADP+ => H+ + 16-oxo-palmitate + NADPH (EC 1.1.1; RXN-9802)
   enzyme: ω-hydroxy fatty acid ω-alcohol dehydrogenase, encoded by AT1G72970.1; evidence: computational, experimental, PMID 16404574
   enzyme: 16-hydroxypalmitate dehydrogenase, encoded by AT1G12570.1, AT1G14185.1, AT5G51950.1, AT3G56060.1, AT5G51930.1; evidence: computational
14. 16-oxo-palmitate + NADP+ + H2O => 2 H+ + hexadecanedioate + NADPH (EC 1.2.1; RXN-9803)
   no enzyme is linked to this step in the database
15. 16-hydroxypalmitate + coenzyme A + ATP => 16-hydroxypalmitoyl-CoA + diphosphate + AMP (EC 6.2.1.3; RXN-16389)
   no enzyme is linked to this step in the database
   follows step 12
16. 16-hydroxypalmitoyl-CoA + NADPH + oxygen + H+ => 10,16-dihydroxypalmitoyl-CoA + NADP+ + H2O (EC 1.14.13; RXN-1062)
   enzyme: AT1G64940, encoded by AT1G64940.1; evidence: computational
   enzyme: AT5G61320, encoded by AT5G61320.1; evidence: computational
   enzyme: AT1G64950, encoded by AT1G64950.1; evidence: computational
   enzyme: 16-hydroxypalmitate in-chain fatty acid hydroxylase, encoded by CYP77A6 (AT3G10570.1); evidence: experimental, PMID 19959665
   enzyme: AT2G12190, encoded by AT2G12190.1; evidence: computational

Genes (40): AT1G01710, CYP704B1, CYP94C1, AT2G30720, AT4G10030, AT3G52570, AT4G00520, AT5G48370, HTH, AT1G12570, AT1G14185, AT5G51950, AT3G56060, AT5G51930, CYP89A6, CYP89A3, CYP89A5, CYP77A6, AT2G12190, AT3G61200, AT3G16175, AT1G52191, AT1G04290, AT2G29590, AAE1, AAE11, AAE7, AT3G06460, AT2G47245, AAE13, ACOS5, LACS7, LACS4, AT4G11030, LACS1, LACS8, LACS3, LACS2, LACS9, LACS6
